Possible Homo sapiens genes, matched automatically to the figure's text: FADD, BID, BAX, XIAP

Caption: Interplay of cellular stress signals with apoptosis pathways. Signaling via the death receptor pathway can be inhibited by downregulation or epigenetic silencing of death receptors (DRs) or upregulation of cFLIP by hyperoxia. In the mitochondrial pathway, Bcl-2 favors a prooxidant milieu that promotes survival, while the reduced form of cytochrome c is inhibited in its activity to trigger caspase activation via the apoptosome. At the postmitochondrial level, translation of XIAP and cIAP1 is sustained via an IRES-dependent mechanism even under cellular stress conditions. See text for more details.
Paper: Evasion of Apoptosis as a Cellular Stress Response in Cancer. Simone Fulda. Int J Cell Biol. 2010;2010:370835. PMC2825553, F1
Pathway figure: Interplay of cellular stress signals with apoptosis pathways
